OptFlux repository model iCyc792: Oxidative Phosphorylation
Organism: an organism that the file does not name
12 reactions and 31 genes.
The model file names no subsystems; reactions are grouped by the subsystem or pathway that their identifiers have in BiGG, VMH, KEGG or MetaCyc, so a group may be only a fragment of its pathway.

1. NAD(P) transhydrogenase, EC 1.6.1.1
   NADH [cytosol] + NADP [cytosol] + 2 H+ [periplasm] → NAD [cytosol] + 2 H+ [cytosol] + NADPH [cytosol]
   Genes: PCC7424_4265 and PCC7424_4267

2. NADH dehydrogenase 2 (plastoquinone-8) (tilacoide), EC 1.6.99.3
   NADH [cytosol] + H+ [cytosol] + Plastoquinone A [thylakoid Lumen] → NAD [cytosol] + Plastoquinol-9 [thylakoid Lumen]
   Genes: PCC7424_2262 or PCC7424_4523 or PCC7424_4877 or PCC7424_3107

3. succinate dehydrogenase (tilacoild), EC 1.3.99.1
   Succinate [cytosol] + Plastoquinone A [thylakoid Lumen] → Fumarate [cytosol] + Plastoquinol-9 [thylakoid Lumen]
   Genes: (PCC7424_1687) and (PCC7424_5330)

4. NAD(P)H dehydrogenase (plastoquinone-8 & 3 protons) (tilacoide), EC 1.6.5.2
   4 H+ [cytosol] + NADPH [cytosol] + Plastoquinone A [thylakoid Lumen] → NADP [cytosol] + 3 H+ [thylakoid Lumen] + Plastoquinol-9 [thylakoid Lumen]
   Genes: (PCC7424_0352) and (PCC7424_3753) and (PCC7424_3754) and (PCC7424_0481 or PCC7424_1459) and (PCC7424_2527 or PCC7424_3755) and (PCC7424_2528)

5. NAD(P)H dehydrogenase (plastoquinone-8 & 3 protons) (tilacoide), EC 1.6.5.2
   NADH [cytosol] + 4 H+ [cytosol] + Plastoquinone A [thylakoid Lumen] → NAD [cytosol] + 3 H+ [thylakoid Lumen] + Plastoquinol-9 [thylakoid Lumen]
   Genes: (PCC7424_0352) and (PCC7424_3753) and (PCC7424_3754) and (PCC7424_0481 or PCC7424_1459) and (PCC7424_2527 or PCC7424_3755) and (PCC7424_2528)

6. cytochrome c oxidase, synechocystis (2 protons), EC 1.9.3.1
   4 H+ [cytosol] + 2 Ferrocytochrome c6 [periplasm] + 0.5 O2 [periplasm] → 2 H+ [periplasm] + 2 Ferricytochrome c6 [periplasm] + H2O [periplasm]
   Genes: (PCC7424_4073 and PCC7424_4072 and PCC7424_4071) and (PCC7424_4355 or PCC7424_0879)

7. cytochrome b6/f complex periplasm, EC 1.10.9.1
   2 H+ [cytosol] + 2 Ferricytochrome c6 [periplasm] + Plastoquinol-9 [periplasm] → 4 H+ [periplasm] + 2 Ferrocytochrome c6 [periplasm] + Plastoquinone A [periplasm]
   Genes: PCC7424_3951 and PCC7424_2251 and (PCC7424_3950 or PCC7424_1693) and PCC7424_2252 and (PCC7424_4355 or PCC7424_0879) and PCC7424_3663 and PCC7424_4518

8. NAD(P)H dehydrogenase (plastoquinone-8 & 3 protons) (periplasm), EC 1.6.5.2
   4 H+ [cytosol] + NADPH [cytosol] + Plastoquinone A [periplasm] → NADP [cytosol] + 3 H+ [periplasm] + Plastoquinol-9 [periplasm]
   Genes: (PCC7424_0352) and (PCC7424_3753) and (PCC7424_3754) and (PCC7424_0481 or PCC7424_1459) and (PCC7424_2527 or PCC7424_3755) and (PCC7424_2528)

9. cytochrome oxidase bd (plastocianine-8: 2 protons) (periplasm)
   0.5 O2 + Plastoquinol-9 → H2O + Plastoquinone A  (periplasm)
   Genes: PCC7424_0150 and PCC7424_0151

10. NAD(P)H dehydrogenase (plastoquinone-8 & 3 protons) (periplasm), EC 1.6.5.2
   NADH [cytosol] + 4 H+ [cytosol] + Plastoquinone A [periplasm] → NAD [cytosol] + 3 H+ [periplasm] + Plastoquinol-9 [periplasm]
   Genes: (PCC7424_0352) and (PCC7424_3753) and (PCC7424_3754) and (PCC7424_0481 or PCC7424_1459) and (PCC7424_2527 or PCC7424_3755) and (PCC7424_2528)

11. cytochrome b6/f complex periplasm, EC 1.10.9.1
   2 H+ [cytosol] + 2 Oxidized plastocyanin [periplasm] + Plastoquinol-9 [periplasm] → 4 H+ [periplasm] + 2 Reduced plastocyanin [periplasm] + Plastoquinone A [periplasm]
   Genes: PCC7424_3951 and PCC7424_2251 and (PCC7424_3950 or PCC7424_1693) and PCC7424_2252 and PCC7424_4559 and PCC7424_3663 and PCC7424_4518

12. cytochrome c oxidase, synechocystis (2 protons periplasm), EC 1.9.3.1
   4 H+ [cytosol] + 0.5 O2 [periplasm] + 2 Reduced plastocyanin [periplasm] → 2 H+ [periplasm] + H2O [periplasm] + 2 Oxidized plastocyanin [periplasm]
   Genes: (PCC7424_4073 and PCC7424_4072 and PCC7424_4071) and (PCC7424_4559)